MNXR194742: reaction in the MetaNetX namespace

Reaction: Fructoseglycine 6-phosphate + H2O = D-glucose 6-phosphate + glycine
Not balanced or not checked.
Compounds:
- Fructoseglycine 6-phosphate (MNXM1137170; sabiorkM:31391)
- H2O (WATER; mnx:WATER), H2O, charge 0, SMILES [H]O[H]
- D-glucose 6-phosphate (MNXM1364111; chebi:61548), C6H11O9P, charge -2, SMILES O=P([O-])([O-])OC[C@H]1OC(O)[C@H](O)[C@@H](O)[C@@H]1O
- glycine (MNXM29; chebi:57305), C2H5NO2, charge 0, SMILES [NH3+]CC(=O)[O-]
EC numbers: 3.5

The same reaction in each source database:
- SABIO-RK 15275: H2O + Fructoseglycine 6-phosphate = Glycine + Glucose 6-phosphate
